Gpr176 (MGI:MGI:2685858)
Organism: Mus musculus
Type: Gene Ontology causal activity model

Annotated activities:
- Gpr176 acts causally upstream of or within adenylate cyclase-inhibiting G protein-coupled receptor signaling pathway [PMID 26882873]